A lipid-related gene of Macaca mulatta (LIPID MAPS Proteome Database).

KEGG pathways: Metabolic pathways; Steroid hormone biosynthesis
GO function: oxidoreductase activity (IEA)
Domains: Glucose/ribitol dehydrogenase; NAD(P)-binding domain; Short-chain dehydrogenase/reductase SDR; Short-chain dehydrogenase/reductase, conserved site

Together, these records describe HSD17B8, hydroxysteroid (17-beta) dehydrogenase 8 (Macaca mulatta).